BCL9: pathway-derived functional interactions
Reactome functional interaction network. Organism: Homo sapiens.

- BCL9 acts on [catalysis, same complex, shared input] TCF7L1, TCF7L2.
- BCL9 acts on [catalysis] AXIN1, CCND1, EN1, EN2, H4C1, MMP7, MYC, MYCL, MYCN, PPARD, TBXT.
- BCL9 is functionally linked, without direction, to [same complex, shared input] ARID1A, ASH2L, CREBBP, CTNNB1, EP300, EP400, HELLS, HLTF, KMT2D, LEF1, MEN1, PYGO1, PYGO2, RBBP5, SMAD1, SMAD4, SMARCA1, SMARCA2, SMARCA4, SMARCA5, SMARCAL1, SMARCB1, SMARCC1, SMARCC2, SMARCD1, SMARCD2, SMARCD3, SMARCE1, SRCAP.
- BCL9 is functionally linked, without direction, to [shared input] APC, BTRC, CTBP1.